Pathway figure: Schematic of the Alpha-farnesene synthesis pathway with sections as described for
Paper: A Genomics Approach Reveals That Aroma Production in Apple Is Controlled by Ethylene Predominantly at the Final Step in Each Biosynthetic Pathway. Robert J. Schaffer, et al. Plant Physiol. 2007 Aug;144(4):1899-1912. PMC1949883, Figure 4

Caption: Schematic of the α-farnesene synthesis pathway with sections as described for .
